EC 1.2.7.11: 2-oxoacid oxidoreductase (ferredoxin) (BRENDA) (part 2 of 2)
Reaction: a 2-oxocarboxylate + CoA + 2 oxidized ferredoxin = an acyl-CoA + CO2 + 2 reduced ferredoxin + 2 H+

Specific activity:
- 10 µmol/min/mg (acceptor methyl viologen, pH 9, 70°C); Sulfolobus acidocaldarius [Witt 2019]
- 52.6 µmol/min/mg (pH 7.0, 55°C); Saccharolobus solfataricus [Park 2006]

Function:
- metabolism (can utilize both pyruvate and 2-oxoglutarate, playing a key role in the central metabolism); Sulfurisphaera tokodaii [Yan 2016]
- metabolism (there is no evidence for the expression of the StOFOR2 (tk_24350/stk_24330 genes) in Sulfolobus tokodaii. It may be expressed in vivo under some culture conditions); Sulfurisphaera tokodaii [Yan 2016]
- physiological function (key enzyme of archaeal tricarboxylic acid cycle); Sulfolobus sp. [Iwasaki 1995]

Variants:
- C12/15A (loss of ironĀsulfur cluster); Sulfurisphaera tokodaii [Yan 2014]
- C12A (loss of ironĀsulfur cluster. The mutant enzyme does not show formation of any radical intermediate or production of acetyl-CoA); Sulfurisphaera tokodaii [Yan 2014]
- C15A (loss of ironĀsulfur cluster. The mutant enzyme does not show formation of any radical intermediate or production of acetyl-CoA); Sulfurisphaera tokodaii [Yan 2014]
- C197A (the enzyme retains an unidentified type of ironĀsulfur cluster); Sulfurisphaera tokodaii [Yan 2014]
- C46A (loss of ironĀsulfur cluster. The mutant enzyme does not show formation of any radical intermediate or production of acetyl-CoA); Sulfurisphaera tokodaii [Yan 2014]
- D468A (inactive with 2-oxoglutarate and pyruvate as substrate); Sulfurisphaera tokodaii [Yan 2016]
- D468A (mutant enzyme StOFOR1 with mutation D468A in alpha-subunit. Vmax with pyruvate as substrate is 1.3% compared to wild-type enzyme. No activity is detected with 2-oxoglutarate); Sulfurisphaera tokodaii [Yan 2016]
- I255L (kcat/Km for pyruvate is 11% of wild-type value, kcat/KM for 2-oxoglutarate is 21% of wild-type value); Sulfolobus sp. [Fukuda 2001]
- I255M (kcat/Km for pyruvate is 13% of wild-type value, kcat/KM for 2-oxoglutarate is 2% of wild-type value); Sulfolobus sp. [Fukuda 2001]
- I255S (kcat/Km for pyruvate is 23% of wild-type value, kcat/KM for 2-oxoglutarate is 35% of wild-type value); Sulfolobus sp. [Fukuda 2001]
- I255V (kcat/Km for pyruvate is 14% of wild-type value, kcat/KM for 2-oxoglutarate is 38% of wild-type value); Sulfolobus sp. [Fukuda 2001]
- K125A (the mutant enzyme shows a large increase in the Km-value for CoA and shows poor inactivation by 4-fluoro-7-nitrobenzofurazan, compared with K173A and wild type enzyme); Sulfurisphaera tokodaii [Luo 2009]
- K173A (the mutant enzyme shows a large increase in the Km-value for CoA and shows poor inactivation by 4-fluoro-7-nitrobenzofurazan, compared with K173A and wild type enzyme); Sulfurisphaera tokodaii [Luo 2009]
- K49I (inactive with 2-oxoglutarate as substrate); Sulfurisphaera tokodaii [Yan 2016]
- K49I (mutant enzyme StOFOR1 with mutation K49I in alpha-subunit. Vmax with pyruvate as substrate is 28% compared to wild-type enzyme, Km with pyruvate as substrate is 2.8fold higher as compared to wild-type enzyme. No activity is detected with 2-oxoglutarate); Sulfurisphaera tokodaii [Yan 2016]
- P254G (kcat/Km for pyruvate is 12% of wild-type value, kcat/KM for 2-oxoglutarate is 20% of wild-type value); Sulfolobus sp. [Fukuda 2001]
- P257A (no enzyme activity at either 50 or 80°C); Sulfolobus sp. [Fukuda 2001]
- P257G (no enzyme activity at either 50 or 80°C); Sulfolobus sp. [Fukuda 2001]
- P257V (no enzyme activity at either 50 or 80°C); Sulfolobus sp. [Fukuda 2001]
- S41A (mutant enzyme StOFOR1 with mutation S41A in alpha-subunit. Vmax with pyruvate as substrate is 29% compared to wild-type enzyme, Vmax with 2-oxoglutarate as substrate is 40% compared to wild-type enzyme, Km with pyruvate as substrate is 1.5fold higher as compared to wild-type enzyme, Km with 2-oxoglutarate as substrate is 1.5fold higher as compared to wild-type enzyme); Sulfurisphaera tokodaii [Yan 2016]
- S41A (the mutant shows reduced activity compared to the wild type enzyme); Sulfurisphaera tokodaii [Yan 2016]
- T256A (kcat and Km for 2-oxoglutarate are 33% and 51%, respectively, as compared with that of the wild-type enzyme); Sulfolobus sp. [Fukuda 2001]
- T256A (kcat/Km for pyruvate is 21% of wild-type value, kcat/KM for 2-oxoglutarate is 15% of wild-type value); Sulfolobus sp. [Fukuda 2001]
- T256S (kcat/Km for pyruvate is 15% of wild-type value, kcat/KM for 2-oxoglutarate is 92% of wild-type value); Sulfolobus sp. [Fukuda 2001]
- T256V (kcat/Km for pyruvate is 17% of wild-type value, kcat/KM for 2-oxoglutarate is 68% of wild-type value); Sulfolobus sp. [Fukuda 2001]
- T349L (mutant enzyme StOFOR1 with mutation T349L in alpha-subunit. Vmax with pyruvate as substrate is 43% compared to wild-type enzyme, Vmax with 2-oxoglutarate as substrate is 74% compared to wild-type enzyme, Km with pyruvate as substrate is 1.6fold higher as compared to wild-type enzyme, Km with 2-oxoglutarate as substrate is 1.1fold higher as compared to wild-type enzyme); Sulfurisphaera tokodaii [Yan 2016]
- T349L (the mutant shows reduced activity compared to the wild type enzyme); Sulfurisphaera tokodaii [Yan 2016]
- Y253A (no enzyme activity at either 50 or 80°C); Sulfolobus sp. [Fukuda 2001]
- Y253F (kcat/Km for pyruvate is 3.9% of wild-type value, kcat/KM for 2-oxoglutarate is 16% of wild-type value); Sulfolobus sp. [Fukuda 2001]
- Y253W (no enzyme activity at either 50 or 80°C); Sulfolobus sp. [Fukuda 2001]

Subunits:
- x * 71000 plus x * 34000, SDS-PAGE; Sulfolobus acidocaldarius [Witt 2019]
- dimer (1 * 69000, alpha-subuit, + 1 * 34000, beta-subunit, SDS-PAGE and MALDI-TOF); Saccharolobus solfataricus [Park 2006]
- dimer (1 * 71000 (subunit a) + 1 * 34000 (subunit b), SDS-PAGE); Sulfolobus sp. [Fukuda 2001]
- heterodimer; Sulfurisphaera tokodaii [Yan 2014]
- heterodimer (1 * 67000 + 1 * 34000, SDS-PAGE, enzyme Ape1473/1472); Aeropyrum pernix [Nishizawa 2005]
- heterodimer (1 * 67405 + 1 * 34410, calculated from sequence, enzyme Ape1473/1472); Aeropyrum pernix [Nishizawa 2005]
- heterodimer (1 * 69000 (alpha-subunit) + 1 * 34000 (beta-subunit), SDS-PAGE, MALDI-TOF mass spectrometry); Saccharolobus solfataricus [Park 2006]
- heterodimer (1 * 70000 (alpha) + 1 * 37000 (beta)); Sulfolobus sp. [Iwasaki 2001]
- heterodimer (1 * 70000 + 1 * 34000, SDS-PAGE); Sulfurisphaera tokodaii [Yan 2016]
- heterodimer (crystals consist of two protomers (1 and 2), each of which consists of one heterodimer of alpha- and beta-subunits); Sulfurisphaera tokodaii [Yan 2016]
- tetramer (2 * 86000 (alpha) + 2 * 42000 (beta), SDS-PAGE); Halobacterium salinarum [Kerscher 1981]

Molecular weight:
- 100000 Da (gel filtration, enzyme Ape1473/1472); Aeropyrum pernix [Nishizawa 2005]
- 103000 Da (native PAGE); Saccharolobus solfataricus [Park 2006]
- 105000 Da (gel filtration); Sulfolobus sp. [Fukuda 2001]
- 165000 Da (sedimentation velocity experiments); Halobacterium salinarum [Kerscher 1981]
- 34000 Da; Sulfurisphaera tokodaii [Yan 2016]
- 34000 Da (1 * 67000 + 1 * 34000, SDS-PAGE, enzyme Ape1473/1472); Aeropyrum pernix [Nishizawa 2005]
- 34000 Da (1 * 69000 (alpha-subunit) + 1 * 34000 (beta-subunit), SDS-PAGE, MALDI-TOF mass spectrometry); Saccharolobus solfataricus [Park 2006]
- 34000 Da (1 * 69000, alpha-subuit, + 1 * 34000, beta-subunit, SDS-PAGE and MALDI-TOF); Saccharolobus solfataricus [Park 2006]
- 34000 Da (1 * 71000 (subunit a) + 1 * 34000 (subunit b), SDS-PAGE); Sulfolobus sp. [Fukuda 2001]
- 34410 Da (1 * 67405 + 1 * 34410, calculated from sequence, enzyme Ape1473/1472); Aeropyrum pernix [Nishizawa 2005]
- 37000 Da (1 * 70000 (alpha) + 1 * 37000 (beta)); Sulfolobus sp. [Iwasaki 2001]
- 42000 Da (2 * 86000 (alpha) + 2 * 42000 (beta), SDS-PAGE); Halobacterium salinarum [Kerscher 1981]
- 67000 Da (1 * 67000 + 1 * 34000, SDS-PAGE, enzyme Ape1473/1472); Aeropyrum pernix [Nishizawa 2005]
- 67405 Da (1 * 67405 + 1 * 34410, calculated from sequence, enzyme Ape1473/1472); Aeropyrum pernix [Nishizawa 2005]
- 69000 Da (1 * 69000 (alpha-subunit) + 1 * 34000 (beta-subunit), SDS-PAGE, MALDI-TOF mass spectrometry); Saccharolobus solfataricus [Park 2006]
- 69000 Da (1 * 69000, alpha-subuit, + 1 * 34000, beta-subunit, SDS-PAGE and MALDI-TOF); Saccharolobus solfataricus [Park 2006]
- 70000 Da; Sulfurisphaera tokodaii [Yan 2016]
- 70000 Da (1 * 70000 (alpha) + 1 * 37000 (beta)); Sulfolobus sp. [Iwasaki 2001]
- 71000 Da (1 * 71000 (subunit a) + 1 * 34000 (subunit b), SDS-PAGE); Sulfolobus sp. [Fukuda 2001]
- 86000 Da (2 * 86000 (alpha) + 2 * 42000 (beta), SDS-PAGE); Halobacterium salinarum [Kerscher 1981]

pH optimum:
- 10; Sulfolobus acidocaldarius [Witt 2019]
- 6.8 (assay at); Sulfolobus sp. [Zhang 1996, Iwasaki 2001]
- 7 (assay at); Saccharolobus solfataricus [Park 2006]
- 7-8; Saccharolobus solfataricus [Park 2006]
- 7.5 (assay at); Sulfolobus sp. [Fukuda 2002, Fukuda 2001]
- 8.5; Sulfolobus sp. [Fukuda 2001]
- 8.5 (assay at); Sulfurisphaera tokodaii [Luo 2009, Yan 2014, Yan 2016]
- 8.5 (enzyme Ape1473/1472); Aeropyrum pernix [Nishizawa 2005]
- 9; Halobacterium salinarum [Kerscher 1981]

pH range:
- 6-9 (pH 6.0: about 50% of maximal activity, pH 9.0: about 50% of maximal activity); Saccharolobus solfataricus [Park 2006]
- 7.5-10 (pH 7.5: about 70% of maximal activity, pH 10.0: about 70% of maximal activity, enzyme Ape1473/1472); Aeropyrum pernix [Nishizawa 2005]
- 8-9 (pH 8.0: 65% of maximal activity, pH 9.0: optimum, inactive below pH 7.0); Halobacterium salinarum [Kerscher 1981]

Temperature optimum:
- 110 °C (enzyme Ape1473/1472); Aeropyrum pernix [Nishizawa 2005]
- 50 °C (assay at); Sulfolobus sp. [Zhang 1996, Iwasaki 2001]
- 52 °C; Halobacterium salinarum [Kerscher 1981]
- 55 °C (assay at); Saccharolobus solfataricus [Park 2006]
- 70 °C; Saccharolobus solfataricus, Sulfolobus acidocaldarius [Park 2006, Witt 2019]
- 80 °C (assay at); Sulfolobus sp., Aeropyrum pernix, Sulfurisphaera tokodaii [Fukuda 2002, Nishizawa 2005, Luo 2009, Fukuda 2001, Yan 2016]
- 90 °C; Sulfolobus sp. [Fukuda 2001]

Temperature range:
- 25-52 °C (the enzyme is twice as active at 52°C as at 25°C); Halobacterium salinarum [Kerscher 1981]
- 90-110 °C (70°C: 17% of maximal activity, 90°C: about 40% of maximal activity, 110°C: maximal activity, enzyme Ape1473/1472); Aeropyrum pernix [Nishizawa 2005]

Thermal stability:
- 70 °C (pH 7.2, 30 min, about 20% loss of activity, natural and recombinant wild-type enzyme); Sulfolobus sp. [Fukuda 2001]
- 80 °C (20 min, stable, enzyme Ape1473/1472); Aeropyrum pernix [Nishizawa 2005]
- 80 °C (pH 7.2, 30 min, about 40% loss of activity, natural and recombinant wild-type enzyme); Sulfolobus sp. [Fukuda 2001]

Stability:
- the enzymes requires high salt concentrations for stability. The half-life at 0.1 M KCl in 50 mM Tris/HC1 pH 8.0 is 3 h at 0°C; Halobacterium salinarum [Kerscher 1981]

Storage:
- -80°C, purified enzyme can be stored after dialysis against 20 mM potassium phosphate buffer, pH 6.8; Sulfolobus sp. [Zhang 1996]
- 20°C, 4°C or -80°C, activity in cytosolic fraction is not very stable; Sulfolobus sp. [Zhang 1996]
- 4°C, Tris/HCl (20 mM), pH 8.5, 32 days, no loss of catalytic activity; Sulfolobus acidocaldarius [Witt 2019]

Oxidation stability:
- purified enzyme is stable against oxygen; Sulfolobus sp. [Zhang 1996]

Crystal structure:
- crystals are grown at 20°C using sitting drop vapor diffusion. The structure of the recombinant enzyme StOFOR2 by the single-wavelength anomalous dispersion method is solved using a selenomethionine(SeMet)-labeled protein crystal, and the structures of the ligand-free (2.1 Å resolution) and pyruvate-complexed (2.2 Å) forms are determined. In the structure of the recombinant enzyme StOFOR2 in unreacted pyruvate complex form, the carboxylate group of pyruvate is recognized by Arg344 and Thr257 from the alpha-subunit. The binding pockets of the 2-oxoacid oxidoreductase enzymes from Sulfolobus tokodaii surrounding the methyl or propyl group of the ligands are wider than that of 2-oxoacid oxidoreductase enzymes from Desulfovbrio africanus. A possible complex structural model is constructed by placing a Zn2+-containing dicluster ferredoxin of Sulfolobus tokodaii into the large pocket of the recombinant StOFOR2 enzyme, providing insight into the electron transfer between the two redox proteins; Sulfurisphaera tokodaii [Yan 2016]
- crystals of the StOFOR1 enzyme are prepared by co-crystallization with 50 mM 2-oxobutyrate and 1 mM CoA. Crystals are grown at 25°C using sitting drop vapor diffusion. In the structure of StOFOR1 co-crystallized with 2-oxobutyrate, electron density corresponding to a 1-hydroxypropyl group (post-decarboxylation state) is observed at the thiazole ring of thiamine diphosphate. The binding pockets of the 2-oxoacid oxidoreductase enzymes from Sulfolobus tokodaii surrounding the methyl or propyl group of the ligands are wider than that of 2-oxoacid oxidoreductase enzymes from Desulfovbrio africanus; Sulfurisphaera tokodaii [Yan 2016]
- sitting drop vapor diffusion method, using 0.7 M ammonium tartrate dibasic and 0.1 M Tris-HCl (pH 8.5); Sulfurisphaera tokodaii [Yan 2016]
- sitting drop vapor diffusion method, using 15% (w/v) PEG3350, 0.1 M Tris-HCl (pH 8.5) and 0.1 M NaBr; Sulfurisphaera tokodaii [Yan 2016]

Cloning:
- expressed in Escherichia coli C43 (DE3) cells; Sulfurisphaera tokodaii [Yan 2016]
- expression in Escherichia coli; Sulfolobus acidocaldarius [Witt 2019]
- expression in Escherichia coli (DE3); Sulfurisphaera tokodaii [Yan 2016]
- expression in Escherichia coli, enzyme Ape1473/1472; Aeropyrum pernix [Nishizawa 2005]
- expression in Escherichia coli, wild-type recombinant enzyme is indistinguishable from the natural one in every criterion investigated; Sulfolobus sp. [Fukuda 2001]
- expression of mutant enzymes K125A and K173A in Escherichia coli; Sulfurisphaera tokodaii [Luo 2009]

Purification:
- DEAE Sepharose column chromatography and Superdex 200 gel filtration; Sulfurisphaera tokodaii [Yan 2016]
- enzyme Ape1473/1472; Aeropyrum pernix [Nishizawa 2005]
- wild-type and mutant enzymes; Sulfurisphaera tokodaii [Yan 2014]

Application:
- analysis (biochemical assay for activity, low-potential electrons are introduced by photochemical reduction of EDTA/deazaflavin and the generated pyruvate is trapped by chemical derivatization with semicarbazide. The product of CO2 fixation can be detected as pyruvate semicarbazone by HPLC-MS); Sulfolobus acidocaldarius [Witt 2019]

Names used:
- 2-ketoacid:ferredoxin oxidoreductase; Thermococcus kodakarensis [Yokooji 2013]
- 2-oxoacid: ferredoxin oxidoreductase; Hydrogenobacter thermophilus, Desulfocurvibacter africanus [Li 2016]
- 2-oxoacid:ferredoxin oxidoreductase; Sulfurisphaera tokodaii, Sulfolobus sp., Saccharolobus solfataricus, Desulfocurvibacter africanus [Yan 2014, Iwasaki 1995, Iwasaki 2001, Gibson 2016]
- 2-oxoacid:ferredoxin oxidoreductases; Sulfurisphaera tokodaii, Thermococcus kodakarensis [Yan 2016, Yokooji 2013]
- Ape1473/1472 (ordered locus name); Aeropyrum pernix [Nishizawa 2005]
- KOR; Thermococcus kodakarensis [Yokooji 2013]
- OFOR; Aeropyrum pernix, Sulfolobus sp., Sulfurisphaera tokodaii, Saccharolobus solfataricus, Desulfocurvibacter africanus, Hydrogenobacter thermophilus [Nishizawa 2005, Fukuda 2001, Yan 2014, Gibson 2016, Li 2016]
- OFOR1 (isoform); Sulfurisphaera tokodaii [Yan 2016]
- OFOR2 (isoform); Sulfurisphaera tokodaii [Yan 2016]
- PFOR; Sulfolobus acidocaldarius [Witt 2019]
- Saci_2306; Sulfolobus acidocaldarius [Witt 2019]
- Saci_2307; Sulfolobus acidocaldarius [Witt 2019]
- StOFOR; Sulfurisphaera tokodaii [Luo 2009]
- StOFOR1; Sulfurisphaera tokodaii [Yan 2016]
- StOFOR1 (StOFOR1 and StOFOR2 are paralogs, the 2-oxoacid oxidoreductase activity in Sulfolobus tokodaii cells is mainly due to StOFOR1. A paralogous gene set (stk_24350/stk_24330) of the StOFOR1 genes (stk_23000/stk_22980) is present in the Sulfolobus tokodaii genome. STK_24350 (alpha-subunit) and STK_24330 (beta-subunit) have similar domain architectures to STK_23000 and STK_22980, with high amino acid sequence identity for both subunits (59% and 71%). 2-oxoacid oxidoreductase activity in Sulfolobus tokodaii cells is mainly due to StOFOR1, and there is no evidence for the expression of the tk_24350/stk_24330 genes); Sulfurisphaera tokodaii [Yan 2016]
- StOFOR2; Sulfurisphaera tokodaii [Yan 2016]
- StOFOR2 (there is no evidence for the expression of the StOFOR2 (tk_24350/stk_24330 genes) in Sulfolobus tokodaii. Recombinant protein samples of STK_24350/STK_24330 are prepared and this enzyme is designated as StOFOR2. StOFOR1 and StOFOR2 are paralog. The 2-oxoacid oxidoreductase activity in Sulfolobus tokodaii cells is mainly due to StOFOR1. A paralogous gene set (stk_24350/stk_24330) of the StOFOR1 genes (stk_23000/stk_22980) is present in the Sulfolobus tokodaii genome. STK_24350 (alpha-subunit) and STK_24330 (beta-subunit) have similar domain architectures to STK_23000 and STK_22980, with high amino acid sequence identity for both subunits (59% and 71%)); Sulfurisphaera tokodaii [Yan 2016]

Temperature Optimum [Ā°C]:
- 80 (assay at); Sulfurisphaera tokodaii [Yan 2014]

References:
[Kerscher 1981] Kerscher, L.; Oesterhelt, D. Purification and properties of two 2-oxoacid:ferredoxin oxidoreductases from Halobacterium halobium (1981), Eur. J. Biochem., 116, 587-594.
[Zhang 1996] Zhang, Q.; Iwaaki, T.; Wakagi, T.; Oshima, T. 2-Oxoacid:ferredoxin oxidoreductase from the thermoacidophilic archaeon, Sulfolobus sp. strain 7 (1996), J. Biochem., 120, 587-599.
[Fukuda 2002] Fukuda, E.; Wakagi, T. Substrate recognition by 2-oxoacid:ferredoxin oxidoreductase from Sulfolobus sp. strain 7 (2002), Biochim. Biophys. Acta, 1597, 74-80.
[Nishizawa 2005] Nishizawa, Y.; Yabuki, T.; Fukuda, E.; Wakagi, T. Gene expression and characterization of two 2-oxoacid:ferredoxin oxidoreductases from Aeropyrum pernix K1 (2005), FEBS Lett., 579, 2319-2322.
[Park 2006] Park, Y.J.; Yoo, C.B.; Choi, S.Y.; Lee, H.B. Purifications and characterizations of a ferredoxin and its related 2-oxoacid:ferredoxin oxidoreductase from the hyperthermophilic archaeon, Sulfolobus solfataricus P1 (2006), J. Biochem. Mol. Biol., 39, 46-54.
[Luo 2009] Luo, J.; Fukuda, E.; Takase, H.; Fushinobu, S.; Shoun, H.; Wakagi, T. Identification of the lysine residue responsible for coenzyme A binding in the heterodimeric 2-oxoacid:ferredoxin oxidoreductase from Sulfolobus tokodaii, a thermoacidophilic archaeon, using 4-fluoro-7-nitrobenzofurazan as an affinity label (2009), Biochim. Biophys. Acta, 1794, 335-340.
[Fukuda 2001] Fukuda, E.; Kino, H.; Matsuzawa, H.; Wakagi, T. Role of a highly conserved YPITP motif in 2-oxoacid:ferredoxin oxidoreductase: heterologous expression of the gene from Sulfolobus sp.strain 7, and characterization of the recombinant and variant enzymes (2001), Eur. J. Biochem., 268, 5639-5646.
[Yan 2014] Yan, Z.; Fushinobu, S.; Wakagi, T. Four Cys residues in heterodimeric 2-oxoacid:ferredoxin oxidoreductase are required for CoA-dependent oxidative decarboxylation but not for a non-oxidative decarboxylation (2014), Biochim. Biophys. Acta, 1844, 736-743.
[Iwasaki 1995] Iwasaki, T.; Wakagi, T.; Oshima, T. Ferredoxin-dependent redox system of a thermoacidophilic archaeon, Sulfolobus sp. strain 7. Purification and characterization of a novel reduced ferredoxin-reoxidizing iron-sulfur flavoprotein (1995), J. Biol. Chem., 270, 17878-17883.
[Iwasaki 2001] Iwasaki, T.; Oshima, T. Ferredoxin and related enzymes from Sulfolobus (2001), Methods Enzymol., 334, 3-22.
[Yan 2016] Yan, Z.; Maruyama, A.; Arakawa, T.; Fushinobu, S.; Wakagi, T. Crystal structures of archaeal 2-oxoacid:ferredoxin oxidoreductases from Sulfolobus tokodaii (2016), Sci. Rep., 6, 33061.
[Gibson 2016] Gibson, M.I.; Chen, P.Y.; Drennan, C.L. A structural phylogeny for understanding 2-oxoacid oxidoreductase function (2016), Curr. Opin. Struct. Biol., 41, 54-61.
[Li 2016] Li, B.; Elliott, S. The catalytic bias of 2-oxoacid: ferredoxin oxidoreductase in CO2: evolution and reduction through a ferredoxin-mediated electrocatalytic assay (2016), Electrochim. Acta, 199, 349-356.
[Yokooji 2013] Yokooji, Y.; Sato, T.; Fujiwara, S.; Imanaka, T.; Atomi, H. Genetic examination of initial amino acid oxidation and glutamate catabolism in the hyperthermophilic archaeon Thermococcus kodakarensis (2013), J. Bacteriol., 195, 1940-1948.
[Witt 2019] Witt, A.; Pozzi, R.; Diesch, S.; Haedicke, O.; Grammel, H. New light on ancient enzymes - in vitro CO2 fixation by pyruvate synthase of Desulfovibrio africanus and Sulfolobus acidocaldarius (2019), FEBS J., 286, 4494-4508 .